Text mining of the figure suggests these Homo sapiens genes: EDAR, FURIN, MMP2

Caption: Furin in development, homeostasis and disease. a | Furin-mediated cleavage of pro-β-nerve growth factor (NGF) produces the 13-kDa β-NGF neurotrophin that binds to Trk receptors to promote synaptic innervation. By contrast, inhibition or sequestering of furin results in the secretion of pro-β-NGF that binds to the 75-kDa neurotrophin receptor (p75NTR) to promote cell-death pathways. b | Ectodysplasin-A (Eda-1) is a trimeric tumour necrosis factor family member that stimulates morphogenesis of ectodermal structures by activation of its receptor, EDAR, on target cells. Eda-1 can signal in a juxtacrine manner by binding to EDAR on adjacent cells. However, cleavage of membrane anchored Eda-1 by furin releases the ligand and enables it to signal through EDAR on distant cells in a paracrine manner. c | In synoviocytes, furin and transforming growth factor (TGF)-β participate in a positive feedback loop that results in elevated levels of ‘a disintegrin and metalloprotease with thrombospondin motifs-4’ (ADAMTS-4, or aggrecanase-1). Furin cleaves both pro-TGF-β and pro-ADAMTS-4 to yield the active growth factor and protease, respectively. The secreted mature form of TGF-β then binds to its receptor and, through a SMAD2 and mitogen-activated protein kinase (MAPK) convergent pathway, increases furin expression. The increased levels of furin lead to an increase in TGF-β, which creates a positive-feedback loop. In synoviocytes, TGF-β also stimulates the expression of pro-ADAMTS-4. So, because furin and TGF-β are in this positive loop, the levels of active ADAMTS-4 are greatly elevated, which leads to destruction of the cartilage protein aggrecan and hence to rheumatoid arthritis. d | Furin activates several membrane-type matrix metalloproteinases (MT-MMPs) that are involved in tumour formation and metastasis. Furin-activated MT-MMP1 activates MMP2 (gelatinase), which degrades the extracellular matrix, and MT-MMP1 also directly degrades extracellular matrix itself.
Paper: FURIN AT THE CUTTING EDGE: FROM PROTEIN TRAFFIC TO EMBRYOGENESIS AND DISEASE. Gary Thomas. Nat Rev Mol Cell Biol. 2002 Oct;3(10):753-766. PMC1964754, Figure 6
Pathway figure: Furin in development, homeostasis and disease
